HOXA11
Type: protein
Organism: Homo sapiens
Identifier: P31270
Protein name: Homeobox protein Hox-A11

Targets:
1. HOXA11 increases the expression of PRL by transcriptional regulation. PMID 19727442
2. HOXA11 represses the expression of HOXA10 by transcriptional regulation (indirect). PMID 17688409